Source: MetaCyc pathway diagram

Processes:
1. AMP + H+ + H2O => ammonium + IMP
   catalysed by: AMP deaminase (needs or is activated by ATP) (inhibited by GTP); AMP deaminase 2 (needs or is activated by ATP)
2. IMP + H2O => inosine + phosphate
   catalysed by: YrfG; 5'-nucleotidase (needs or is activated by Mg2+, Cu2+) (inhibited by phosphate, cyclic-GMP, cyclic-AMP, adenosine); YOR155C; cN-II (needs or is activated by Zn2+, Mg2+, Co2+, 2,3-diphospho-D-glycerate, GTP, ATP, dATP) (inhibited by phosphate); PhoA
3. inosine + H2O => D-ribofuranose + hypoxanthine
   catalysed by: RihC; ribonucleoside hydrolase; purine nucleosidase
4. hypoxanthine + NAD+ + H2O => xanthine + H+ + NADH
   catalysed by: XD; xanthine oxidoreductase; At4G34890 (inhibited by potassium cyanide, allopurinol, p-hydroxymercuribenzoate); putative xanthine dehydrogenase (XdhA, XdhB, XdhC); purine hydroxylase (purine hydroxylase γ subunit, purine hydroxylase δ subunit, purine hydroxylase β subunit, purine hydroxylase α subunit)
5. NAD+ + IMP + H2O <=> NADH + XMP + H+
   catalysed by: inosine-5'-monophosphate dehydrogenase; IMP dehydrogenase; IMPD 2; IMPDH; GuaB (needs or is activated by Rb+, Cs+, K+, ammonium) (inhibited by GMP, 3-deaza-GMP, ribavirin-5'-monophosphate); IMPD 1 (inhibited by mizoribine 5'-monophosphate)
6. H2O + XMP => xanthosine + phosphate
   catalysed by: cN-II; 5'-NT
7. xanthosine + H2O => D-ribofuranose + xanthine
   catalysed by: RihC; ribonucleoside hydrolase; purine nucleosidase
8. H2O + xanthine + NAD+ <=> NADH + urate + H+
   catalysed by: XDH; xanthine dehydrogenase; putative xanthine dehydrogenase (XdhA, XdhB, XdhC); At4G34890 (inhibited by allopurinol, potassium cyanide, p-hydroxymercuribenzoate); xanthine dehydrogenase (xanthine dehydrogenase β subunit, xanthine dehydrogenase α subunit, xanthine dehydrogenase γ subunit) (needs or is activated by FAD, an iron-sulfur cluster, MoO2-molybdopterin cofactor, Se0) (inhibited by hydrogen cyanide); XD; xanthine oxidoreductase; xanthine oxidase

Pathway name: adenosine nucleotides degradation I

Identifier: PWY-6596
